ZDB-PUB-011025-5
Organism: Danio rerio
Type: Gene Ontology causal activity model

Activities:
1. activity of axin1 [no data found: GO_REF:0000015]
   part of: negative regulation of canonical Wnt signaling pathway (part of neural plate anterior/posterior regionalization) [PMID 11641213]

Gene products: axin1